Metabotropic glutamate receptor group I pathway

Organism: multiple species (generic pathway)
Source: PANTHER Pathway P00041

Group I Metabotropic Glutamate Receptors are composed of two receptor proteins, mGlu1 and mGlu5, which are coupled to PLC and intracellular calcium signalling. These receptors are found in forebrain and cerebellum.
To date, evidence has emerged indicating that group I metabotropic glutamate receptor (mGluR1 and mGluR5) antagonists have antidepressant-like activity in a variety of preclinical models.
Although evidence now exists that these receptors are potential drug targets for ischemia, schizophrenia, and epilepsy, the clinical applications of agonists and antagonists are only beginning.
Website=http://www.bris.ac.uk/Depts/Synaptic/info/glutamate.html
Website=http://www.ncbi.nlm.nih.gov/entrez/query.fcgi?cmd=Retrieve&db=pubmed&dopt=Abstract&list_uids=12838033
Website=http://www.ncbi.nlm.nih.gov/entrez/query.fcgi?cmd=Retrieve&db=pubmed&dopt=Abstract&list_uids=14684451
PMID: 12838033
PMID: 14684451

Steps (the source gives no order; links and order are inferred where one step's product is used by another):

Reaction 1: Heterodimer association
Equation: mGluR5 + Complex (G-Protein/GDP) + Homer + mGluR1 → Complex (mGluR1/mGluR5/ Homer/G-Protein/ GDP)
Location: cytosol
Where:
  mGluR5: family of Homo sapiens GRM5, GRM1; Canis lupus familiaris GRM5; Gallus gallus GRM5; Macaca mulatta GRM1, GRM5; Mus musculus Grm1, Grm5; Pan troglodytes GRM1; Rattus norvegicus Grm1, Grm5
  Complex (G-Protein/GDP) = complex of GDP, G-Protein
  G-Protein: family of Homo sapiens GNA11, GNA15, GNAQ; Bos taurus GNAQ, GNA15, GNA11; Caenorhabditis elegans egl-30; Danio rerio gnaq, gna11b, gna15.1; Gallus gallus RCJMB04_23b22; Macaca mulatta GNA11; Monodelphis domestica GNA11, LOC100011605; Mus musculus Gna15, Gna11, Gnaq; Pan troglodytes GNAQ; Rattus norvegicus Gna11, Gna15
  Homer: family of Homo sapiens HOMER1; Bos taurus HOMER1; Canis lupus familiaris HOMER1; Gallus gallus HOMER1; Macaca mulatta HOMER1; Mus musculus Homer1; Pan troglodytes HOMER1; Xenopus tropicalis homer1
  mGluR1: family of Homo sapiens GRM5, GRM1; Canis lupus familiaris GRM5; Gallus gallus GRM5; Macaca mulatta GRM1, GRM5; Mus musculus Grm1, Grm5; Pan troglodytes GRM1; Rattus norvegicus Grm1, Grm5
  Complex (mGluR1/mGluR5/ Homer/G-Protein/ GDP) = complex of G-Protein, Homer, mGluR5, GDP, mGluR1
Followed by: step 2

Reaction 2: Heterodimer association
Equation: Glutamate + Complex (mGluR1/mGluR5/ Homer/G-Protein/ GDP) [cytosol] → Complex (mGluR1/mGluR5/ Glutamate/Homer/ G-Protein/GDP) [cytosol]
Where:
  Complex (mGluR1/mGluR5/ Glutamate/Homer/ G-Protein/GDP) = complex of mGluR5, Glutamate, Homer, mGluR1, GDP, G-Protein
Followed by: step 3

Reaction 3: Dissociation
Equation: GTP + Complex (mGluR1/mGluR5/ Glutamate/Homer/ G-Protein/GDP) → GDP + Complex (mGluR1/mGluR5/ Glutamate/Homer) + Complex (GTP/G-Protein) {active}
Location: cytosol
Where:
  Complex (mGluR1/mGluR5/ Glutamate/Homer) = complex of mGluR5 {active}, Homer, Glutamate, mGluR1 {active}
  Complex (GTP/G-Protein) {active} = complex of GTP, G-Protein
Followed by: step 4

Reaction 4: State transition
Equation: PLC → PLC {active}
Location: cytosol
Catalysed by: Complex (GTP/G-Protein) {active}
Where:
  PLC: family of Homo sapiens PLCB4; Canis lupus familiaris PLCB4; Gallus gallus PLCB4; Macaca mulatta PLCB4; Monodelphis domestica A0A5F8GMA6; Mus musculus Plcb4; Pan troglodytes PLCB4; Rattus norvegicus Plcb4
Followed by: step 5

Reaction 5: Dissociation
Equation: PIP2 → DAG + IP3
Location: cytosol
Catalysed by: PLC {active}
Followed by: step 6, step 8

Reaction 6: State transition
Equation: IP3R → IP3R {active}
Location: endoplasmic reticulum
Regulated by: IP3 [cytosol]
Where:
  IP3R: family of Homo sapiens ITPR1; Bos taurus ITPR1; Caenorhabditis briggsae A0AAE9EWW3; Caenorhabditis elegans itr-1; Drosophila melanogaster RyR; Gallus gallus ITPR1; Macaca mulatta ITPR1; Monodelphis domestica F6VQP7; Mus musculus Itpr1; Pan troglodytes ITPR1; Rattus norvegicus Itpr1; Xenopus tropicalis itpr1
Followed by: step 7

Reaction 7: Transport
Equation: Ca2+ [endoplasmic reticulum] → Ca2+ [cytosol]
Activated by: IP3R {active} [endoplasmic reticulum]

Reaction 8: State transition
Equation: PKC → PKC {active}
Location: cytosol
Catalysed by: DAG
Where:
  PKC: family of Homo sapiens PRKCB; Bos taurus PRKCB; Macaca mulatta PRKCB; Monodelphis domestica A0A5F8GDI8; Mus musculus Prkcb; Pan troglodytes PRKCB; Xenopus tropicalis prkcb
Followed by: step 9, step 10, step 11

Reaction 9: State transition
Equation: PKA → PKA {active}
Location: cytosol
Catalysed by: PKC {active}
Where:
  PKA: family of Homo sapiens PRKACG, PRKAR1B, PRKACA, PRKX, PRKAR1A, PRKACB; Anopheles gambiae AGAP001384, AGAP008039; Bos taurus PRKACA, PRKAR1A, PRKACB; Caenorhabditis elegans kin-2, kin-1; Canis lupus familiaris PRKACA; Danio rerio prkar1b, prkacbb, prkacab, prkar1aa, prkar1ab; Dictyostelium discoideum pkaR, pkaC; Drosophila melanogaster Pka-R1, Pka-C3, Pka-C1; Gallus gallus PRKAR1A, PRKAR1B; Leishmania major LMJF_35_3960, LMJF_35_4010, PKAC1; Macaca mulatta PRKACG, PRKACB, PRKACA, PRKX, PRKAR1A; Monodelphis domestica F6R7N8, PRKACA; Mus musculus Prkaca, Prkacb, Prkar1a, Prkx, Prkar1b; Pan troglodytes PRKAR1A, PRKACA, PRKACB, PRKACG, PRKY; Rattus norvegicus Prkaca, Prkx, Prkacb

Reaction 10: State transition
Equation: GluR5 [cytosol] + Glutamate → Complex (GluR5/Glutamate) [cytosol]
Catalysed by: PKC {active} [cytosol]
Where:
  GluR5: family of Homo sapiens GRIK1, GRIK5; Bos taurus GRIK1; Canis lupus familiaris GRIK5; Gallus gallus GRIK1; Macaca mulatta GRIK1, GRIK5; Monodelphis domestica F6S5B1; Mus musculus Grik5, Grik1; Pan troglodytes GRIK1; Rattus norvegicus Grik5, Grik1
  Complex (GluR5/Glutamate) = complex of GluR5, Glutamate

Reaction 11: State transition
Equation: NMDA [cytosol] + Glutamate → Complex (NMDA/Glutamate) [cytosol]
Catalysed by: PKC {active} [cytosol]
Where:
  NMDA: family of Homo sapiens GRINA, GRIN3A, GRIN2B, GRIN2A, GRIN1, GRIN2C, GRIN2D; Anopheles gambiae 1281696; Bos taurus GRINA, GRIN3A, GRIN2B; Caenorhabditis briggsae A0AAE9EC97; Caenorhabditis elegans nmr-1; Canis lupus familiaris GRIN2A, GRIN2B, GRIN1, GRIN3A; Danio rerio grin1b, grin1a; Drosophila melanogaster Nmdar1; Gallus gallus GRIN1, GRIN2B; Macaca mulatta GRIN1, GRIN2A, GRIN2B, GRIN3A; Monodelphis domestica GRIN2B, A0A5F8HDP6; Mus musculus Grin2a, Grin3b, Grin3a, Grin1, Grin2b, Grin2c, Grina, Grin2d; Pan troglodytes GRIN3A, GRIN2B, GRINA; Rattus norvegicus Grin1, Grin2d, Grin3b, Grin2c, Grin2b, Grina, Grin2a
  Complex (NMDA/Glutamate) = complex of Glutamate, NMDA

Reaction 12: Heterodimer association
Equation: Homer + mGluR1 → Complex (mGluR1/Homer)
Location: cytosol
Where:
  Complex (mGluR1/Homer) = complex of Homer, 2 mGluR1
  mGluR1 (as a complex) = complex of mGluR1

Reaction 13: Heterodimer association
Equation: mGluR5 + Homer → Complex (mGluR5/Homer)
Location: cytosol
Where:
  Complex (mGluR5/Homer) = complex of 2 mGluR5, Homer
  mGluR5 (as a complex) = complex of mGluR5

Participating genes (24): GNA11, GNA15, GNAQ, GRIK1, GRIK5, GRIN1, GRIN2A, GRIN2B, GRIN2C, GRIN2D, GRIN3A, GRINA, GRM1, GRM5, HOMER1, ITPR1, PLCB4, PRKACA, PRKACB, PRKACG, PRKAR1A, PRKAR1B, PRKCB, PRKX